Curated chemical-gene interactions, Comparative Toxicogenomics Database
Organism: Mus musculus

The compound results in decreased activity of protein:
- Cyp1a2, Cyp2e1, Cyp3a11 (PMID 25753323)

Effects on cell and tissue processes:
- the compound inhibits the reaction [Acetaminophen results in decreased glutathione biosynthetic process], in Liver (PMID 25753323)

Compound: schizandrer A (MeSH C034557)
